Curated chemical-gene interactions, Comparative Toxicogenomics Database
Organism: Testudo graeca nabeulensis

The compound results in decreased activity of protein:
- PNLIP (PMID 18362845)

Interactions in context:
- the compound inhibits the reaction [PNLIP protein results in increased hydrolysis of Olive Oil] (PMID 18362845)

Compound: Taurodeoxycholic Acid (MeSH D013657)
